MNXR171482: reaction in the MetaNetX namespace

Reaction: N(6),N(6),N(6)-trimethyl-L-lysyl(27)-[histone H3] (MNXM1091097) + S-adenosyl-L-homocysteine (MNXM1102167) = N(6),N(6)-dimethyl-L-lysyl(27)-[histone H3] (MNXM1091101) + S-adenosyl-L-methionine (MNXM1363767)
Not balanced or not checked.

The same reaction in each source database:
- Rhea 60304: N(6),N(6)-dimethyl-L-lysyl(27)-[histone H3] + S-adenosyl-L-methionine = N(6),N(6),N(6)-trimethyl-L-lysyl(27)-[histone H3] + S-adenosyl-L-homocysteine + H(+)
